A human disease entry

Genes:
NSDHL (NAD(P) dependent 3-beta-hydroxysteroid dehydrogenase NSDHL)

Pathways:
Steroid biosynthesis (hsa00100)

Networks:
Cholesterol biosynthesis (nt06034)

The disease described above: CK syndrome
KEGG disease H01917
Category: Congenital malformation

CK syndrome (CKS) is a recently described X-linked recessive disorder that affects males. It is characterized by mild to severe cognitive impairment, seizures beginning in infancy, microcephaly, cerebral cortical malformations, and a thin body habitus. Distinctive features include down slanting palpebral fissures, a high nasal bridge, a high arched palate, micrognathia, and short stature. Patients also have behavior problems, including aggression, attention deficit hyperactivity disorder, and irritability. Some have scoliosis and kyphosis. CK syndrome is caused by mutations in NSDHL, a gene that encodes an enzyme in the cholesterol biosynthesis pathway.

Parent group:
X-linked syndromic intellectual developmental disorder

Classification:
Human diseases in ICD-11 classification > 20 Developmental anomalies > Multiple developmental anomalies or syndromes > LD2F  Syndromes with multiple structural anomalies, without predominant body system involvement
Pathway-based classification of diseases > Lipid/glycolipid metabolism > nt06034  Cholesterol biosynthesis

Comment:
See also H00496 Congenital hemidysplasia with ichthyosiform nevus and limb defects (CHILD) and H00658 Syndromic X-linked mental retardation.

Cross-references:
ICD-11: LD2F.1Y
MeSH: C563110
OMIM: 300831

References:
du Souich C et al. NSDHL-Related Disorders GeneReviews (1993)
du Souich C et al. Characterization of a new X-linked mental retardation syndrome with microcephaly, cortical malformation, and thin habitus. Am J Med Genet A 149A:2469-78 (2009) doi:10.1002/ajmg.a.33071
McLarren KW et al. Hypomorphic temperature-sensitive alleles of NSDHL cause CK syndrome. Am J Hum Genet 87:905-14 (2010) doi:10.1016/j.ajhg.2010.11.004
